Relations of Homo sapiens NLGN4Y in Comparative Toxicogenomics Database, through Pathway Commons

NLGN4Y is affected by 8-Br-cAMP [PMID 22079614]; S-(1,2-dichlorovinyl)-L-cysteine [PMID 35811015]; aflatoxin B1 [PMID 27153756]; aristolochic acid A [PMID 33212167]; arsenite(3-) [PMID 23974009]; benzo[a]pyrene [PMID 27901495]; bis(2-ethylhexyl) phthalate [PMID 31163220]; butanal [PMID 26079696]; copper(II) sulfate [PMID 19549813]; lipopolysaccharide [PMID 35811015]; silicon dioxide [PMID 23806026, 25895662]; tris(2-butoxyethyl) phosphate [PMID 29024780].